Type: protein
Organism: Homo sapiens

Targets:
- [this protein] stabilizes MALT1 by polyubiquitination. PMID 23358872
- [this protein] down-regulates the activity of CASP8 by polyubiquitination at Lys231. PMID 24287696
- [this protein] down-regulates the activity of CASP9 by polyubiquitination. PMID 28716524
- [this protein] destabilizes RAF1 by polyubiquitination. PMID 28636940
- [this protein] destabilizes STX8 by polyubiquitination. PMID 18821010
- [this protein] destabilizes TRIOBP by polyubiquitination. PMID 18194665

Regulator: HECTD3
Identifier: Q5T447
Protein name: E3 ubiquitin-protein ligase HECTD3